Clinically proven natural products against breast cancer, with mechanistic insights
Clinically proven natural products against breast cancer, with mechanistic insights. MD. MAHMUDUL HASAN, et al. Oncol Res. 2025;33(7). PMC12215606, F8

Mode of action of Salvia miltiorrhiza (Danshen) against breast cancer: Salvia miltiorrhiza inhibits cell growth and survival by targeting the PI3K/Akt pathway, which is consistently dysregulated in malignancies such as breast cancer. It interrupts the signaling cascade by blocking PI3K or Akt, which causes apoptosis and stops the growth of tumors. Additionally, this inhibition causes G1/M or G1 phase arrest by stimulating cell cycle suppressors, particularly p21 and p27 (PI3K—Phosphoinositide 3-Kinase, Akt—Protein Kinase B, p21—Cyclin-Dependent Kinase Inhibitor, CDK1—Cyclin-Dependent Kinase 1, Cdc25C—Cell Division Cycle 25C, Bid/Bax—BH3 Interacting-Domain Death Agonist /Bcl-2-Associated X Protein, Bcl-2—B-Cell Lymphoma 2, Cyt c—Cytochrome c, dATP—Deoxyadenosine Triphosphate, Caspase-9—Cysteine-aspartic Protease 9,Caspase-3—Cysteine-aspartic Protease 3). Credit: bioRender

Possible Homo sapiens genes, matched automatically to the figure's text: BID, BAX, CCNB1, CDK1, CDC25C
